# ETV1 (ETS variant transcription factor 1)

Organism: Homo sapiens
Source: HTRIdb
Content: experimentally verified transcription factor binding to human genes, grouped by technique and paper

Chromatin Immunoprecipitation, PMID 19340300 (1):
- CDKN2A (cyclin dependent kinase inhibitor 2A)
